# Solute carrier family 12 member 6 (SLC12A6, UniProt Q9UHW9)

Organism: Homo sapiens

## Function
Mediates electroneutral potassium-chloride cotransport. May be activated by cell swelling. May contribute to cell volume homeostasis in single cells

## Transport
Chloride ion: Cytosol => Extracellular Space; Potassium: Cytosol => Extracellular Space